PCDHB4: pathway-derived functional interactions
Reactome functional interaction network. Organism: Homo sapiens.

- PCDHB4 is acted on by [catalysis, same complex, shared input] CTNNB1.
- PCDHB4 is functionally linked, without direction, to [same complex, shared input] ACTA1, ACTA2, ACTB, ACTBL2, ACTC1, ACTG1, ACTG2, CTNNA2.
- PCDHB4 is functionally linked, without direction, to [same complex] CTNNA1, CTNNA3, CTNNAL1.
- PCDHB4 is functionally linked, without direction, to [shared input] CDH1, CDH10, CDH11, CDH12, CDH13, CDH15, CDH16, CDH17, CDH18, CDH19, CDH20, CDH22, CDH23, CDH24, CDH3, CDH4, CDH5, CDH6, CDH7, CDH8, CDH9, CDHR1, CDHR2, CELSR1, CELSR2, CELSR3, DCHS1, FAT1, FAT2, PCDH1, PCDH10, PCDH11X, PCDH11Y, PCDH12, PCDH15, PCDH20, PCDH7, PCDH8, PCDH9, PCDHA1, PCDHA10, PCDHA11, PCDHA12, PCDHA13, PCDHA2, PCDHA3, PCDHA4, PCDHA5, PCDHA6, PCDHA7, PCDHA8, PCDHA9, PCDHAC1, PCDHAC2, PCDHB1, PCDHB10, PCDHB11, PCDHB12, PCDHB13, PCDHB14, PCDHB15, PCDHB16, PCDHB2, PCDHB3, PCDHB5, PCDHB6, PCDHB7, PCDHB8, PCDHGA1, PCDHGA10, PCDHGA11, PCDHGA12, PCDHGA2, PCDHGA3, PCDHGA5, PCDHGA6, PCDHGA7, PCDHGA8, PCDHGB1, PCDHGB2, PCDHGB4, PCDHGB6, PCDHGB7, PCDHGC3, PCDHGC4, PCDHGC5.